# aldehyde decarbonylase
KEGG reaction R09466

Equation
Long-chain aldehyde <=> Alkane + CO

Compounds
CO (C00237, CO)
Long-chain aldehyde (C00609, C3H5OR)
Alkane (C01371, HR)

Pathways
Cutin, suberine and wax biosynthesis (map00073)
Biosynthesis of secondary metabolites (map01110)

Enzymes
aldehyde oxygenase (deformylating) (EC 4.1.99.5)

Orthologs
aldehyde decarbonylase (CER1, K15404): Arabidopsis AT1G02190, CER1, AT2G37700, CER3
